Innate Lymphoid Cells in Cancer Development and Immunotherapy
The Role of Innate Lymphoid Cells in Cancer Development and Immunotherapy. Rio Sugimura, et al. Front Cell Dev Biol. 2022;10:803563. PMC9086356, F1

Developmental Process of the ILC Family. All members of the ILC family derive from the common lymphoid progenitor (CLP). The developmental pathways are mostly split into three lineages: NK lineage, ILC lineage, and LTi lineage. The NK pathway (in blue) is the first to derail from the main pathways (in green). The downstream progenitor is an Id2+ NFIL3+ TOX + LTi and ILC precursor and Id2+ NFIL3+ TOX + PLZF + precursor restricted to ILCs (in pink). The LTi restricted precursor (in grey) is an intermediate cell stage that is, Id2+ RORγt + CCR6+. Further down from the restricted ILC-only precursor, T-bet, GATA3, and RORγt AHR are needed for ILC1, ILC2, and all types of ILC3 development respectively.

Text mining of the figure suggests these Homo sapiens genes: EOMES, ID2, GATA3, NFIL3, TOX, AHR, CCR6
